A KEGG ortholog group

[Pathways]
- Sulfur relay system (map04122)

[Functional classification]
- Enzymes > 1. Oxidoreductases > 1.11  Acting on a peroxide as acceptor > 1.11.1  Peroxidases > 1.11.1.24  thioredoxin-dependent peroxiredoxin

The ortholog described above: alkyl hydroperoxide reductase 1
KEGG ortholog K14171
Symbol: AHP1
EC: 1.11.1.24

[Genes in model organisms]
- Saccharomyces cerevisiae (budding yeast): AHP1

[Cross-references]
- COG: COG0678
- GO: 0008379

[References]
- Goehring AS et al. Attachment of the ubiquitin-related protein Urm1p to the antioxidant protein Ahp1p. Eukaryot Cell 2:930-6 (2003) PMID:14555475
- Jeong JS et al. Purification and characterization of a second type thioredoxin peroxidase (type II TPx) from Saccharomyces cerevisiae. Biochemistry 38:776-83 (1999) PMID:9888818
